# Ethylamine
KEGG compound C00797

Properties
- Formula: C2H7N
- Exact mass: 45.0578
- Mol weight: 45.08

Reactions
- ATP + L-Glutamate + Ethylamine <=> ADP + Orthophosphate + N5-Ethyl-L-glutamine (R02929, EC 6.3.1.6)
- N5-Ethyl-L-glutamine + H2O <=> L-Glutamate + Ethylamine (R02930, EC 3.5.1.65)
- Hydroxyatrazine + H2O <=> N-Isopropylammelide + Ethylamine (R05559, EC 3.5.4.43)
- N-Ethylammelide + H2O <=> Cyanuric acid + Ethylamine (R05573, EC 3.5.4.-)
- N-Ethylglycine + H2O + Oxygen <=> Glyoxylate + Ethylamine + Hydrogen peroxide (R05863, EC 1.4.3.19)

Cross-references
- CAS: 75-04-7
- PubChem: 4055
- ChEBI: 15862
- PDB-CCD: NEH[PDBj]
- NIKKAJI: J1.437K
